Model of MiR-4691-3p inhibition of cGAS-STING signaling in the cytosol (Human)
GO-CAM causal activity model. Organism: Homo sapiens.

Activities:
1. mRNA base-pairing post-transcriptional repressor activity, enabled by hsa-miR-4691-3p [PMID 37403426]
   input: STING1 [PMID 37403426]
   occurs in: cytosol [PMID 37403426]
   part of: miRNA-mediated post-transcriptional gene silencing (part of negative regulation of cGAS/STING signaling pathway (part of negative regulation of innate immune response)) [PMID 37403426]
   directly negatively regulates (-) step 4 (STING1 2',3'-cyclic GMP-AMP binding) [PMID 37403426]
2. double-stranded DNA binding, enabled by CGAS [PMID 37403426]
   occurs in: cytosol [PMID 37403426]
   part of: cGAS/STING signaling pathway (part of innate immune response) [PMID 37403426]
   directly positively regulates (+) step 3 (CGAS 2',3'-cyclic GMP-AMP synthase activity) [PMID 37403426]
3. 2',3'-cyclic GMP-AMP synthase activity, enabled by CGAS [PMID 37403426]
   occurs in: cytosol [PMID 37403426]
   part of: cGAS/STING signaling pathway (part of innate immune response) [PMID 37403426]
   provides input for step 4 (STING1 2',3'-cyclic GMP-AMP binding) [PMID 37403426]
4. 2',3'-cyclic GMP-AMP binding, enabled by STING1 [PMID 37403426]
   occurs in: endoplasmic reticulum membrane [PMID 33833439]
   part of: cGAS/STING signaling pathway (part of innate immune response) [PMID 37403426]
   directly positively regulates (+) step 5 (STING1 signaling adaptor activity) [PMID 30842653]
5. signaling adaptor activity, enabled by STING1 [PMID 25636800]
   input: TBK1 [PMID 25636800]; IRF3 [PMID 25636800]
   occurs in: endoplasmic reticulum-Golgi intermediate compartment membrane [PMID 32690950]
   part of: cGAS/STING signaling pathway [PMID 25636800]
   directly positively regulates (+) step 7 (TBK1 protein serine/threonine kinase activity) [PMID 25636800]
   indirectly positively regulates (+) step 6 (RELA DNA-binding transcription activator activity, RNA polymerase II-specific) [PMID 25636800]
6. DNA-binding transcription activator activity, RNA polymerase II-specific, enabled by RELA (part of NF-kappaB complex) [PMID 37403426]
   occurs in: nucleus [PMID 37403426]
   part of: cGAS/STING signaling pathway (part of positive regulation of cytokine production involved in inflammatory response (part of innate immune response)) [PMID 37403426]
7. protein serine/threonine kinase activity, enabled by TBK1 [PMID 37403426]
   input: IRF3 [PMID 37403426]
   occurs in: cytosol [PMID 37403426]
   part of: cGAS/STING signaling pathway (part of innate immune response) [PMID 37403426]
   directly positively regulates (+) step 8 (IRF3 DNA-binding transcription activator activity, RNA polymerase II-specific) [PMID 37403426]
8. DNA-binding transcription activator activity, RNA polymerase II-specific, enabled by IRF3 [PMID 37403426]
   occurs in: nucleus [GO_REF:0000033]
   part of: cGAS/STING signaling pathway (part of positive regulation of cytokine production involved in inflammatory response (part of innate immune response)) [PMID 37403426]

Gene products: CGAS, IRF3, RELA, STING1, TBK1, hsa-miR-4691-3p